An enzyme

This enzyme is Transferred to 7.3.2.2.
EC 3.6.3.28
Class: Hydrolases > Acting on acid anhydrides > Acting on acid anhydrides to catalyse transmembrane movement of substances

Comment
  Transferred entry: phosphonate-transporting ATPase. Now EC 7.3.2.2, ABC-type phosphonate transporter

History
  EC 3.6.3.28 created 2000, deleted 2018
